NAD biosynthesis in Saccharomyces cerevisiae S288C
Subsystem of OptFlux repository model iTO977, a genome-scale metabolic model of Saccharomyces cerevisiae S288C. It holds 12 reactions and 8 genes.

1. Aspartate oxidase (U99_), EC 1.4.3.-
   L-aspartate_C4H7NO4 [cytoplasm] + FAD_C27H33N9O15P2 [mitochondrion] -> FADH2_C27H35N9O15P2 [mitochondrion] + iminoaspartate_C4H5NO4 [cytoplasm]

2. Quinolate synthase (U100_), EC 1.4.3.16
   glycerone phosphate_C3H7O6P + iminoaspartate_C4H5NO4 -> phosphate_H3O4P + quinolinate_C7H5NO4  (cytoplasm)

3. Purine-nucleoside phosphorylase (U104_), EC 2.4.2.1
   phosphate_H3O4P + guanosine_C10H13N5O5 <-> guanine_C5H5N5O + alpha-D-ribose 1-phosphate_C5H11O8P  (cytoplasm)

4. Purine-nucleoside phosphorylase (U103_), EC 2.4.2.1
   phosphate_H3O4P + adenosine_C10H13N5O4 <-> alpha-D-ribose 1-phosphate_C5H11O8P + adenine_C5H5N5  (cytoplasm)

5. Nicotinate-nucleotide pyrophosphorylase [carboxylating] (QPT1_1), EC 2.4.2.19
   5-phospho-alpha-D-ribose 1-diphosphate_C5H13O14P3 + quinolinate_C7H5NO4 -> nicotinate D-ribonucleotide_C11H14NO9P + diphosphate_H4O7P2 + CO2_CO2  (cytoplasm)
   Genes: BNA6

6. Nicotinamide-nucleotide adenylyltransferase 1 (YLR328W_1), EC 2.7.7.1
   nicotinate D-ribonucleotide_C11H14NO9P + ATP_C10H16N5O13P3 -> diphosphate_H4O7P2 + deamido-NAD(+)_C21H26N6O15P2  (cytoplasm)
   Genes: NMA1

7. Glutamine-dependent NAD(+) synthetase (QNS1_1), EC 6.3.5.1
   deamido-NAD(+)_C21H26N6O15P2 + ATP_C10H16N5O13P3 + NH3_H3N -> NAD(+)_C21H27N7O14P2 + diphosphate_H4O7P2 + AMP_C10H14N5O7P  (cytoplasm)
   Genes: QNS1

8. NADH kinase POS5, mitochondrial (POS5_1), EC 2.7.1.86
   NAD(+)_C21H27N7O14P2 + ATP_C10H16N5O13P3 -> NADP(+)_C21H28N7O17P3 + ADP_C10H15N5O10P2  (cytoplasm)
   Genes: (YEF1 or UTR1) or POS5

9. NADP phosphatase (U101_), EC 3.1.2.-
   NADP(+)_C21H28N7O17P3 -> NAD(+)_C21H27N7O14P2 + phosphate_H3O4P  (cytoplasm)

10. NAD+ nucleosidase (U102_), EC 3.2.2.5
   NAD(+)_C21H27N7O14P2 -> nicotinamide_C6H6N2O + 5-deoxy-D-ribofuranos-5-yl-ADP_C15H23N5O14P2  (cytoplasm)

11. Nicotinamidase (PNC1_1), EC 3.5.1.19
   nicotinamide_C6H6N2O <-> nicotinate_C6H5NO2 + NH3_H3N  (cytoplasm)
   Genes: PNC1

12. Nicotinate phosphoribosyltransferase (NPT1_1), EC 2.4.2.11
   nicotinate_C6H5NO2 + 5-phospho-alpha-D-ribose 1-diphosphate_C5H13O14P3 -> nicotinate D-ribonucleotide_C11H14NO9P + diphosphate_H4O7P2  (cytoplasm)
   Genes: NPT1

Genes: PNC1, YEF1, UTR1, POS5, BNA6, NPT1, NMA1, QNS1